A lipid-related gene of Saccharomyces cerevisiae S288c (LIPID MAPS Proteome Database).

Function: Appears to be involved in the synthesis of inositol phospholipids from inositol.
Similarity: Belongs to the FIT family. {ECO:0000305}.
Subcellular Location: Membrane {ECO:0000305}; Multi-pass membrane protein {ECO:0000305}.
GO process: phospholipid biosynthetic process (IMP); phospholipid metabolic process (IMP)
GO component: integral component of membrane (IEA)
Domains: Fat storage-inducing transmembrane protein

Name of this entry: SCS3, Scs3p (Saccharomyces cerevisiae S288c).